Curated chemical-gene interactions, Comparative Toxicogenomics Database
Organism: Homo sapiens

Effects on cell and tissue processes:
- the compound inhibits the reaction [Particulate Matter results in decreased cell population proliferation], in Keratinocytes, Cell Line (PMID 25336953)
- the compound promotes the reaction [cupric oxide analog results in decreased cell population proliferation], in Keratinocytes, Cell Line (PMID 25336953)

Compound: QB 102 (MeSH C442830)
